Operon: yrzH->yrzT operon
Species: Bacillus subtilis 168
Database: SubtiWiki

Genes in order:
1. yrzH (BSU_27800): unknown
2. yrzT (BSU_27809): unknown
